MNXR110615: reaction in the MetaNetX namespace

Reaction: 2,2-bis(4-hydroxyphenyl)-1-propanol (MNXM3436) = 2,2-bis(4-hydroxyphenyl)propanoic acid (MNXM9746)
Not balanced or not checked.
Compounds:
- 2,2-bis(4-hydroxyphenyl)-1-propanol (MNXM3436; chebi:33613), C15H16O3, charge 0, SMILES CC(CO)(C1=CC=C(O)C=C1)C1=CC=C(O)C=C1
- 2,2-bis(4-hydroxyphenyl)propanoic acid (MNXM9746; chebi:19287), C15H14O4, charge 0, SMILES CC(C(=O)O)(C1=CC=C(O)C=C1)C1=CC=C(O)C=C1

The same reaction in each source database:
- KEGG R06887: 2,2-Bis(4-hydroxyphenyl)-1-propanol <=> 2,2-Bis(4-hydroxyphenyl)-propanoic acid
- ModelSEED rxn39778: 2,2-Bis(4-hydroxyphenyl)-1-propanol = 2,2-Bis(4-hydroxyphenyl)-propanoic acid
